Saxitoxin: A Comprehensive Review of Its History, Structure, Toxicology, Biosynthesis, Detection, and Preventive Implications
Saxitoxin: A Comprehensive Review of Its History, Structure, Toxicology, Biosynthesis, Detection, and Preventive Implications. Huiyun Deng, et al. Mar Drugs. 2025 Jul;23(7). PMC12300590, F1

Biosynthesis pathway of STX [1,59]: Steps 1–3, Claisen condensation: Acetyl-CoA transfers an acetate group to the SxtA complex (subunits: MTF, ACP, ACTP, and AONS); methyl donation from SAM generates propionyl-SxtA, which undergoes Claisen condensation with arginine. Step 4, amidino group transfer: SxtG transfers an amidino group from arginine to the SxtA-derived intermediate, forming 4,7-diguanidino-3-oxoheptane. Steps 5–7, cyclization and double bond formation: Step 5, SxtB mediates cyclization of the amidino intermediate, forming the first heterocycle; Step 6, SxtD introduces a C1–C5 double bond; Step 7, SxtS catalyzes epoxidation of the new double bond, and epoxide ring opening generates aldehydes, triggering bicyclization. Steps 8–9, reduction and hydroxylation: Step 8, SxtU reduces the terminal aldehyde to an alcohol; Step9, SxtH/SxtT catalyze C12 dihydroxylation, with O2 and succinate as co-substrates. Step 10, carbamoyl transfer: the SxtI/SxtJ/SxtK complex transfers a carbamoyl group to the dihydroxylated intermediate (dsSTX), yielding saxitoxin (STX)
